One subsystem of iUMN146_1321, a genome-scale metabolic model of Escherichia coli UM146: 23 reactions and 24 genes.

- D-Erythrose 4-phosphate + H2O + Phosphoenolpyruvate → 2-Dehydro-3-deoxy-D-arabino-heptonate 7-phosphate + Phosphate in the cytosol. 3-deoxy-D-arabino-heptulosonate 7-phosphate synthetase (EC 2.5.1.54), encoded by UM146_03705 or UM146_13885 or UM146_08630.
- 2-Dehydro-3-deoxy-D-arabino-heptonate 7-phosphate → 3-Dehydroquinate + Phosphate in the cytosol. 3-dehydroquinate synthase (EC 4.2.3.4), encoded by aroB.
- 3-Dehydroquinate → 3-Dehydroshikimate + H2O in the cytosol. 3-dehydroquinate dehydratase, irreversible (EC 4.2.1.10), encoded by aroD.
- 3-Dehydroshikimate + H+ + NADPH ⇌ NADP+ + Shikimate in the cytosol. Shikimate dehydrogenase (EC 1.1.1.25, 1.1.1.282), encoded by UM146_08690 or aroE.
- ATP + Shikimate → ADP + H+ + Shikimate 5-phosphate in the cytosol. Shikimate kinase (EC 2.7.1.71), encoded by aroK or aroL.
- Phosphoenolpyruvate + Shikimate 5-phosphate ⇌ 5-O-(1-Carboxyvinyl)-3-phosphoshikimate + Phosphate in the cytosol. 3-phosphoshikimate 1-carboxyvinyltransferase (EC 2.5.1.19), encoded by UM146_13010.
- 5-O-(1-Carboxyvinyl)-3-phosphoshikimate → Chorismate + Phosphate in the cytosol. Chorismate synthase (EC 4.2.3.5), encoded by UM146_05165.
- Chorismate + L-Glutamine → Anthranilate + L-Glutamate + H+ + Pyruvate in the cytosol. Anthranilate synthase (EC 4.1.3.27), encoded by UM146_10465 and UM146_10460.
- Acetyl-CoA + Anthranilate → N-Acetylanthranilate + CoA in the cytosol. Acetyl-CoA:anthranilate acetyltransferase, encoded by UM146_09710.
- Anthranilate + 5-Phospho-alpha-D-ribose 1-diphosphate → Diphosphate + N-(5-Phospho-D-ribosyl)anthranilate in the cytosol. Anthranilate phosphoribosyltransferase (EC 2.4.2.18), encoded by UM146_10465.
- N-(5-Phospho-D-ribosyl)anthranilate → 1-(2-Carboxyphenylamino)-1-deoxy-D-ribulose 5-phosphate in the cytosol. Phosphoribosylanthranilate isomerase (irreversible) (EC 5.3.1.24), encoded by UM146_10470.
- 1-(2-Carboxyphenylamino)-1-deoxy-D-ribulose 5-phosphate + H+ → C'-(3-Indolyl)-glycerol 3-phosphate + CO2 + H2O in the cytosol. Indole-3-glycerol-phosphate synthase (EC 4.1.1.48), encoded by UM146_10470.
- C'-(3-Indolyl)-glycerol 3-phosphate + L-Serine → Glyceraldehyde 3-phosphate + H2O + L-Tryptophan in the cytosol. Tryptophan synthase (indoleglycerol phosphate) (EC 4.2.1.20), encoded by trpA and UM146_10475.
- H2O + L-Tryptophan ⇌ Indole + Ammonium + Pyruvate in the cytosol. Tryptophanase (L-tryptophan) (EC 4.1.99.1), encoded by tnaA.
- Indole + L-Serine → H2O + L-Tryptophan in the cytosol. Tryptophan synthase (indole) (EC 4.2.1.122, 4.2.1.20), encoded by trpA and UM146_10475.
- C'-(3-Indolyl)-glycerol 3-phosphate → Glyceraldehyde 3-phosphate + Indole in the cytosol. Tryptophan synthase (indoleglycerol phosphate) (EC 4.1.2.8, 4.2.1.20), encoded by trpA and UM146_10475.
- 2-Oxoglutarate + L-Phenylalanine ⇌ L-Glutamate + Phenylpyruvate in the cytosol. Phenylalanine transaminase (EC 2.6.1.57, 2.6.1.5, 2.6.1.9, 2.6.1.1), encoded by UM146_20410 or UM146_12910 or UM146_18995.
- 2-Oxoglutarate + L-Tyrosine ⇌ 3-(4-Hydroxyphenyl)pyruvate + L-Glutamate in the cytosol. Tyrosine transaminase (EC 2.6.1.57, 2.6.1.5, 2.6.1.9, 2.6.1.1), encoded by UM146_20410 or UM146_12910.
- Chorismate → Prephenate in the cytosol. Chorismate mutase (EC 5.4.99.5), encoded by pheA or tyrA.
- NAD+ + Prephenate → 3-(4-Hydroxyphenyl)pyruvate + CO2 + NADH in the cytosol. Prephenate dehydrogenase (EC 1.3.1.12), encoded by tyrA.
- H+ + Prephenate → CO2 + H2O + Phenylpyruvate in the cytosol. Prephenate dehydratase (EC 4.2.1.91, 4.2.1.51), encoded by pheA.
- NAD+ + Quinate ⇌ 3-Dehydroquinate + 2 H+ + NADH in the cytosol. Quinate dehydrogenase (EC 1.1.1.24, 1.1.1.282), encoded by UM146_08690.
- H2O + Phosphotyrosine → Phosphate + L-Tyrosine in the periplasm. Phospho-L-tyrosine phosphatase (periplasmic), encoded by aphA.

Genes: UM146_09710, UM146_10465, UM146_10460, UM146_03705, UM146_13885, UM146_08630, aroB, aroD, pheA, tyrA, UM146_05165, UM146_10470, UM146_20410, UM146_12910, UM146_18995, UM146_08690, UM146_13010, aroE, aroK, aroL, tnaA, trpA, UM146_10475, aphA

Subsystem: Tyrosine, Tryptophan, and Phenylalanine Metabolism